Reaction: L-cysteine:oxygen oxidoreductase (2-oxoethane-1-sulfonamide-forming)
KEGG reaction R13404

## Equation
L-Cysteine + 2 Oxygen <=> 2-Oxoethane-1-sulfonamide + CO2 + H2O

## Compounds
  H2O (C00001, H2O)
  Oxygen (C00007, O2)
  CO2 (C00011, CO2)
  L-Cysteine (C00097, C3H7NO2S)
  2-Oxoethane-1-sulfonamide (C22978)

## Enzymes
  2-oxoethane-1-sulfonamide synthase (EC 1.13.11.95)
